CHTF18 (Homo sapiens): relations recorded in PhosphoSitePlus

CHTF18 has its phosphorylation controlled by ATR [PMID 16964243, 17525332, 18077418, 19413330, 21406692, 21712546 and 4 more].